Equation: hydrocaffeoyl-CoA + 2 reduced [2Fe-2S]-[ferredoxin] + 2 NAD(+) = (E)-caffeoyl-CoA + 2 oxidized [2Fe-2S]-[ferredoxin] + 2 NADH
Left side:
- hydrocaffeoyl-CoA [dihydrocaffeoyl-CoA(4−)]: CHEBI:87137; formula C30H40N7O19P3S, charge -4; SMILES CC(C)(COP(=O)([O-])OP(=O)([O-])OC[C@H]1O[C@@H](n2cnc3c(N)ncnc32)[C@H](O)[C@@H]1OP(=O)([O-])[O-])[C@@H](O)C(=O)NCCC(=O)NCCSC(=O)CCc1ccc(O)c(O)c1
- 2 x reduced [2Fe-2S]-[ferredoxin]: GENERIC:10001; reactive part [2Fe-2S](1+) (CHEBI:33738)
- 2 x NAD(+) [NAD(1−)]: CHEBI:57540; formula C21H26N7O14P2, charge -1; SMILES NC(=O)c1ccc[n+]([C@@H]2O[C@H](COP(=O)([O-])OP(=O)([O-])OC[C@H]3O[C@@H](n4cnc5c(N)ncnc54)[C@H](O)[C@@H]3O)[C@@H](O)[C@H]2O)c1
Right side:
- (E)-caffeoyl-CoA [trans-caffeoyl-CoA(4−)]: CHEBI:87136; formula C30H38N7O19P3S, charge -4; SMILES CC(C)(COP(=O)([O-])OP(=O)([O-])OC[C@H]1O[C@@H](n2cnc3c(N)ncnc32)[C@H](O)[C@@H]1OP(=O)([O-])[O-])[C@@H](O)C(=O)NCCC(=O)NCCSC(=O)/C=C/c1ccc(O)c(O)c1
- 2 x oxidized [2Fe-2S]-[ferredoxin]: GENERIC:10000; reactive part [2Fe-2S](2+) (CHEBI:33737)
- 2 x NADH [NADH(2−)]: CHEBI:57945; formula C21H27N7O14P2, charge -2; SMILES NC(=O)C1=CN([C@@H]2O[C@H](COP(=O)([O-])OP(=O)([O-])OC[C@H]3O[C@@H](n4cnc5c(N)ncnc54)[C@H](O)[C@@H]3O)[C@@H](O)[C@H]2O)C=CC1
Reaction SMILES (left to right): CC(C)(COP(=O)([O-])OP(=O)([O-])OC[C@H]1O[C@@H](N2C=NC3=C2N=CN=C3N)[C@H](O)[C@@H]1OP(=O)([O-])[O-])[C@@H](O)C(=O)NCCC(=O)NCCSC(=O)CCC1=CC(O)=C(O)C=C1.S1[Fe]S[Fe+]1.S1[Fe]S[Fe+]1.NC(=O)C1=CC=C[N+]([C@@H]2O[C@H](COP(=O)([O-])OP(=O)([O-])OC[C@H]3O[C@@H](N4C=NC5=C4N=CN=C5N)[C@H](O)[C@@H]3O)[C@@H](O)[C@H]2O)=C1.NC(=O)C1=CC=C[N+]([C@@H]2O[C@H](COP(=O)([O-])OP(=O)([O-])OC[C@H]3O[C@@H](N4C=NC5=C4N=CN=C5N)[C@H](O)[C@@H]3O)[C@@H](O)[C@H]2O)=C1>>CC(C)(COP(=O)([O-])OP(=O)([O-])OC[C@H]1O[C@@H](N2C=NC3=C2N=CN=C3N)[C@H](O)[C@@H]1OP(=O)([O-])[O-])[C@@H](O)C(=O)NCCC(=O)NCCSC(=O)/C=C/C1=CC(O)=C(O)C=C1.S1[Fe+]S[Fe+]1.S1[Fe+]S[Fe+]1.NC(=O)C1=CN([C@@H]2O[C@H](COP(=O)([O-])OP(=O)([O-])OC[C@H]3O[C@@H](N4C=NC5=C4N=CN=C5N)[C@H](O)[C@@H]3O)[C@@H](O)[C@H]2O)C=CC1.NC(=O)C1=CN([C@@H]2O[C@H](COP(=O)([O-])OP(=O)([O-])OC[C@H]3O[C@@H](N4C=NC5=C4N=CN=C5N)[C@H](O)[C@@H]3O)[C@@H](O)[C@H]2O)C=CC1
Status: approved, chemically balanced.

Enzymes curated in Swiss-Prot (3 proteins, 1 organisms):
- Acetobacterium woodii (strain ATCC 29683 / DSM 1030 / JCM 2381 / KCTC 1655 / WB1): carC (H6LGM6; experimental; PMID:23479729); carD (H6LGM7; experimental; PMID:23479729); carE (H6LGM8; experimental; PMID:23479729)

Literature: PMID:23479729

Enzyme classification: EC 1.3.1.108, caffeoyl-CoA reductase
Cross-references: MetaCyc RXN-16702
Rhea entry RHEA:46956.
